Kinetic measurements of one enzymatic reaction
Also curated for: Homo sapiens EC 3.2.1.52 beta-N-acetylhexosaminidase (PMID 4346630).

Reaction: H2O + Globoside <-> N-Acetylgalactosamine + N-Acetyl-D-glucosaminyl-1,3-beta-D-galactosyl-1,4-D- glucosylceramide (SABIO-RK)
MetaNetX Reaction: MNXR172242